Pathway figure: Choosing the right path: does DNA-PK help make the decision?
Paper: Choosing the right path: does DNA-PK help make the decision?. Jessica A. Neal, et al. Mutat Res. ;711(1-2):73-86. PMC3109507, F1
Possible Homo sapiens genes, matched automatically to the figure's text: BARD1, BRCA1, PNKP, BLM, EXO1, XRCC1, XRCC4, RAD51, BRCA2, PALB2
Possible Mus musculus genes, matched automatically to the figure's text: Bard1, Brca1, Pnkp, Blm, Exo1, Xrcc1, Xrcc4, Rad51, Brca2, Palb2

Caption: DSBs are repaired by one of three pathways, c-NHEJ (left panel) HR (middle panel) or a-NHEJ (right panel). c-NHEJ occurs with rapid kinetics throughout the cell cycle, and is initiated when DSBs are recognized and bound by the Ku 70/86 heterodimer. The MRN complex may co-localize to the same break (potentially through interaction with Ku70). Ku recruits DNA-PKcs forming the DNA-PK holoenzyme. Artemis, which is less abundant than DNA-PKcs, is complexed with DNA-PKcs. Upon recruitment to a DSB by Ku, the nuclease activity of Artemis is activated by trans autophosphorylation at the ABCDE cluster within DNA-PKcs. ABCDE phosphorylations promote end processing whereas PQR phosphorylations (also in trans) limit end processing. This provides tight regulation of end access to various processing factors, including Artemis, PNKP, and X family polymerases. If c-NHEJ fails, the HR and a-NHEJ pathways can gain access to the break; this would be facilitated by the presence of the MRN complex. In this case, DNA-PK might be inactivated by phosphorylation at the J, K or T sites as well as other, not yet identified, sites. J, K and T phosphorylations have been shown to inhibit c-NHEJ and promote HR. It is not known whether J, K or T phosphorylations occur in cis or trans, but clearly DNA-PKcs autophosphorylates some sites in cis (K.M. unpublished data). Ligation is carried out by the XLF/XRCC4/LigIV complex. Filament formation by XRCC4 and XLF may also contribute to synapsis. Further autophosphorylation of DNA-PKcs induces kinase inactivation (N, J, K, and T sites) and finally dissociation (sites responsible for dissociation are not known, although phosphorylation of ABCDE may contribute to complex dissociation). Although assembly and action or the c-NHEJ pathway is presented sequentially, it is also possible that c-NHEJ factors are simultaneously recruited to the site of a DSB through interaction with Ku and/or DNA-PKcs. Such a supercomplex would likely require the presence of Ku to be maintained, and as a result may cause Ku to be “stuck” on the DNA following repair. Proteolysis could provide a mechanism for subsequent removal of Ku. If c-NHEJ fails or if the DSB is first recognized by PARP, MRN is recruited to the DSB. During the S and G2 phases of the cell cycle, MRN along with CtIP and BRCA1 perform initial, short range DNA end resection which promotes HR (adapted from []). HR proceeds with slower kinetics than c-NHEJ. More extensive end resection is carried out by EXO1 in collaboration with the BLM helicase. The exposed 3’ overhangs are then rapidly coated with RPA, which is ultimately replaced by Rad51 through the assistance of “mediator” proteins such as BRCA2 and/or the Rad51 paralogs. The Rad51 filament invades a homologous segment of DNA while simultaneously displacing the complementary strand forming a D-loop. Following D-loop formation several sub-pathways of HR can occur including formation of Holiday junctions or SDSA. Limited DNA end resection by MRN and CtIP can result in a-NHEJ (adapted from []), which can occur throughout the cell cycle and may involve ligation by the XRCC1/DNA ligase III complex; a-NHEJ also proceeds with slower kinetics than c-NHEJ.
